Pathway: peptidyl-diphthamide biosynthesis
Organism: Nematostella vectensis (Starlet sea anemone)

Class: Protein modification

Member: 2-(3-amino-3-carboxypropyl)histidine synthase subunit 1, gene dph1, UniProt A7SLX5, EC 2.5.1.108
  L-histidyl-[translation elongation factor 2] + S-adenosyl-L-methionine = 2-[(3S)-amino-3-carboxypropyl]-L-histidyl-[translation elongation factor 2] + S-methyl-5'-thioadenosine + H(+) [RHEA:36783]
  Cofactors: [4Fe-4S] cluster
  Function: Catalyzes the first step of diphthamide biosynthesis, a post-translational modification of histidine which occurs in elongation factor 2 (By similarity). Dph1 and dph2 transfer a 3-amino-3-carboxypropyl (ACP) group from S-adenosyl-L-methionine (SAM) to a histidine residue, the reaction is assisted by a reduction system comprising dph3 and a NADH-dependent reductase (By similarity).
Member: 2-(3-amino-3-carboxypropyl)histidine synthase subunit 2, gene dph2, UniProt A7SKJ3
  Cofactors: [4Fe-4S] cluster
  Function: Required for the first step of diphthamide biosynthesis, a post-translational modification of histidine which occurs in elongation factor 2 (By similarity). Dph1 and dph2 transfer a 3-amino-3-carboxypropyl (ACP) group from S-adenosyl-L-methionine (SAM) to a histidine residue, the reaction is assisted by a reduction system comprising dph3 and a NADH-dependent reductase (By similarity). Facilitates the reduction of the catalytic iron-sulfur cluster found in the dph1 subunit (By similarity).
  Evidence for the pathway: curator inference
